# Deoxyribose-phosphate aldolase (gene DEOC, UniProt Q4L819, HMDBP12291); also called DERA, 2-deoxy-D-ribose 5-phosphate aldolase, Phosphodeoxyriboaldolase, Deoxyriboaldolase

Organism: Staphylococcus haemolyticus JCSC1435
EC: 4.1.2.4
Specific function: Catalyzes a reversible aldol reaction between acetaldehyde and D-glyceraldehyde 3-phosphate to generate 2-deoxy-D-ribose 5-phosphate.
Domains: DeoC (PF01791)

## Associated metabolites
2-Deoxy-D-ribose

## Pathways
2-deoxy-D-ribose 1-phosphate degradation; pentose phosphate pathway

## Gene Ontology
Biological process: carbohydrate catabolic process; deoxyribonucleotide catabolic process; deoxyribose phosphate catabolic process
Cellular component: cytoplasm
Molecular function: deoxyribose-phosphate aldolase activity

## References
PMID 16237012